Organism: Bacillus subtilis 168
Source: SubtiWiki

Genes in order:
1. tpx (BSU_29490): unknown
2. ytxK (BSU_29480): similar to SAM-dependent DNA-methyltransferase

Activated by: spx

Operon: tpx to ytxK operon
